Hermansky-Pudlak syndrome 3 protein
KEGG ortholog K20190
Symbol: HPS3

Diseases:
  Hermansky-Pudlak syndrome (H00166)

Functional classification:
  KEGG Orthology (KO) > Brite Hierarchies > Protein families: genetic information processing > Membrane trafficking
  Membrane trafficking > Endosome - Lysosome transport > Others > BLOC-2 complex

Genes in model organisms:
  Homo sapiens (human): HPS3
  Mus musculus (house mouse): Hps3
  Drosophila melanogaster (fruit fly): CG14562
  Rattus norvegicus (rat): Hps3
  Danio rerio (zebrafish): hps3

Cross-references:
  GO: 0031084

References:
  Di Pietro SM et al. Characterization of BLOC-2, a complex containing the Hermansky-Pudlak syndrome proteins HPS3, HPS5 and HPS6. Traffic 5:276-83 (2004) doi:10.1111/j.1600-0854.2004.0171.x
